# D-galactose transport system permease protein
KEGG ortholog K24711
